One subsystem of OptFlux repository model iFap484, a genome-scale metabolic model of Faecalibacterium prausnitzii: 15 reactions and 10 genes.

1. L-threonine deaminase, EC 4.3.1.19
   L-Threonine_C4H9NO3 => Ammonium_H3N + 2-Oxobutanoate_C4H6O3  (cytosol)
   Genes: FAEPRAA2165_00377

2. 2-aceto-2-hydroxybutanoate synthase, EC 2.2.1.6
   H+ + Pyruvate_C3H4O3 + 2-Oxobutanoate_C4H6O3 => CO2_CO2 + (S)-2-Aceto-2-hydroxybutanoate_C6H10O4  (cytosol)
   Genes: FAEPRAA2165_00373 and FAEPRAA2165_00374

3. ketol-acid reductoisomerase (2-Acetolactate), EC 1.1.1.86
   H+ + NADPH_C21H30N7O17P3 + (S)-2-Aceto-2-hydroxybutanoate_C6H10O4 <=> NADP+_C21H28N7O17P3 + (R)-2,3-Dihydroxy-3-methylpentanoate_C6H12O4  (cytosol)
   Genes: FAEPRAA2165_00372

4. ketol-acid reductoisomerase (2,3-dihydroxy-3-methylbutanoate), EC 1.1.1.86
   NADP+_C21H28N7O17P3 + (R)-2,3-Dihydroxy-3-methylbutanoate_C5H10O4 <=> H+ + NADPH_C21H30N7O17P3 + (S)-2-Acetolactate_C5H8O4  (cytosol)
   Genes: FAEPRAA2165_00372

5. Dihydroxy-acid dehydratase (2,3-dihydroxy-3-methylpentanoate), EC 4.2.1.9
   (R)-2,3-Dihydroxy-3-methylpentanoate_C6H12O4 => H2O_H2O + (S)-3-Methyl-2-oxopentanoate_C6H10O3  (cytosol)
   Genes: FAEPRAA2165_00371

6. isoleucine transaminase, EC 2.6.1.42
   L-Isoleucine_C6H13NO2 + 2-Oxoglutarate_C5H6O5 <=> L-Glutamate_C5H9NO4 + (S)-3-Methyl-2-oxopentanoate_C6H10O3  (cytosol)
   Genes: FAEPRAA2165_00183

7. leucine transaminase (irreversible), EC 2.6.1.42
   L-Glutamate_C5H9NO4 + 4-Methyl-2-oxopentanoate_C6H10O3 => L-Leucine_C6H13NO2 + 2-Oxoglutarate_C5H6O5  (cytosol)
   Genes: FAEPRAA2165_00183

8. valine transaminase, EC 2.6.1.42
   L-Valine_C5H11NO2 + 2-Oxoglutarate_C5H6O5 <=> L-Glutamate_C5H9NO4 + 3-Methyl-2-oxobutanoate_C5H8O3  (cytosol)
   Genes: FAEPRAA2165_00183

9. 2-isopropylmalate synthase, EC 2.3.3.13
   H2O_H2O + Acetyl-CoA_C23H38N7O17P3S + 3-Methyl-2-oxobutanoate_C5H8O3 => H+ + Coenzyme A_C21H36N7O16P3S + 3-Carboxy-3-hydroxy-4-methylpentanoate_C7H12O5  (cytosol)
   Genes: FAEPRAA2165_01131

10. 2-isopropylmalate hydratase, EC 4.2.1.33
   H2O_H2O + 2-Isopropylmaleate_C7H10O4 <=> 3-Carboxy-3-hydroxy-4-methylpentanoate_C7H12O5  (cytosol)
   Genes: FAEPRAA2165_01128 and FAEPRAA2165_01130

11. 3-isopropylmalate dehydratase, EC 4.2.1.33
   3-Carboxy-2-hydroxy-4-methylpentanoate_C7H12O5 <=> H2O_H2O + 2-Isopropylmaleate_C7H10O4  (cytosol)
   Genes: FAEPRAA2165_01128 and FAEPRAA2165_01130

12. dihydroxy-acid dehydratase (2,3-dihydroxy-3-methylbutanoate), EC 4.2.1.9
   (R)-2,3-Dihydroxy-3-methylbutanoate_C5H10O4 => H2O_H2O + 3-Methyl-2-oxobutanoate_C5H8O3  (cytosol)
   Genes: FAEPRAA2165_00371

13. 3-isopropylmalate dehydrogenase, EC 1.1.1.85
   NAD+_C21H27N7O14P2 + 3-Carboxy-2-hydroxy-4-methylpentanoate_C7H12O5 => H+ + NADH_C21H29N7O14P2 + 3-Carboxy-4-methyl-2-oxopentanoate_C7H10O5  (cytosol)
   Genes: FAEPRAA2165_01127

14. 2-Oxo-4-methyl-3-carboxypentanoate decarboxylation, EC 1.1.1.85
   H+ + 3-Carboxy-4-methyl-2-oxopentanoate_C7H10O5 => CO2_CO2 + 4-Methyl-2-oxopentanoate_C6H10O3  (cytosol)
   Genes: FAEPRAA2165_01127

15. acetolactate synthase, EC 2.2.1.6
   H+ + 2 Pyruvate_C3H4O3 => CO2_CO2 + (S)-2-Acetolactate_C5H8O4  (cytosol)
   Genes: FAEPRAA2165_00373 and FAEPRAA2165_00374

Genes: FAEPRAA2165_00377, FAEPRAA2165_00373, FAEPRAA2165_00374, FAEPRAA2165_00372, FAEPRAA2165_00371, FAEPRAA2165_00183, FAEPRAA2165_01131, FAEPRAA2165_01128, FAEPRAA2165_01130, FAEPRAA2165_01127

Subsystem: Valine, Leucine, and Isoleucine